Caption: Synthesis pathway of nylon 6,6 from cyclohexane.
Paper: Efficient Oxidation of Cyclohexane over Bulk Nickel Oxide under Mild Conditions. Reem S. Alnefaie, et al. Molecules. 2022 May;27(10):3145. PMC9146248, F1
Pathway figure: Efficient Oxidation of Cyclohexane over Bulk Nickel Oxide under Mild Conditions
